Enzyme: LCK (LCK proto-oncogene, Src family tyrosine kinase)
Species: Homo sapiens
Database: iPTMnet

Substrates (phosphorylation sites) (44):
- ACP1 (acid phosphatase 1): Y133 (HPRD); Y132 (HPRD); PMID 9038134, 17016520
- ADAM15 (ADAM metallopeptidase domain 15): Y715 (SIGNOR); Y735 (SIGNOR); Y715 (UniProt); Y735 (UniProt); PMID 11741929
- CCDC50 (coiled-coil domain containing 50): Y217 (SIGNOR); Y279 (SIGNOR); Y304 (SIGNOR); PMID 19059208
- CD28 (CD28 molecule): Y191 (neXtProt); Y191 (SIGNOR); PMID 7568038, 22936936, 8992971
- CD33 (CD33 molecule): Y340 (SIGNOR); Y340 (UniProt); Y358 (UniProt); PMID 10887109, 10206955
- CD3E (CD3 epsilon subunit of T-cell receptor complex): Y188 (HPRD); Y199 (HPRD); PMID 11855827
- CD5 (CD5 molecule): Y453 (HPRD); Y487 (HPRD); Y453 (SIGNOR); Y487 (SIGNOR); PMID 11298344, 15144186
- CD79B (CD79b molecule): Y196 (HPRD); Y207 (HPRD); Y103 (HPRD); Y92 (HPRD); PMID 8077654
- CEACAM1 (CEA cell adhesion molecule 1): Y493 (UniProt); Y520 (UniProt); PMID 18424730
- CTLA4 (cytotoxic T-lymphocyte associated protein 4): Y201 (HPRD); Y201 (SIGNOR); Y218 (SIGNOR); PMID 9973379
- DAPP1 (dual adaptor of phosphotyrosine and 3-phosphoinositides 1): Y139 (HPRD); PMID 10880360, 17389395, 19901323
- DEF6 (DEF6 guanine nucleotide exchange factor): Y210 (HPRD); Y133 (SIGNOR); Y144 (SIGNOR); PMID 12923183, 18976935
- DOK1 (docking protein 1): Y174 (HPRD); PMID 10799545
- ESR1 (estrogen receptor 1): Y537 (HPRD); Y537 (SIGNOR); PMID 7539106, 10571988, 9500442
- EZR (ezrin): Y146 (HPRD); Y146 (neXtProt); PMID 12560083, 1382070
- FOXP3 (forkhead box P3): Y342 (SIGNOR); PMID 24155921
- IL2RB (interleukin 2 receptor subunit beta): Y381 (HPRD); Y384 (HPRD); Y387 (HPRD); Y418 (HPRD); Y536 (HPRD); PMID 10214954
- ITK (IL2 inducible T cell kinase): Y512 (HPRD); Y512 (neXtProt); Y512 (UniProt); PMID 15144186, 9312162, 19690332
- LAT (linker for activation of T cells): Y64 (RLIMS-P); Y200 (SIGNOR); Y220 (SIGNOR); PMID 27700984, 16938345
- LAX1 (lymphocyte transmembrane adaptor 1): Y193 (SIGNOR); Y268 (SIGNOR); Y294 (SIGNOR); Y373 (SIGNOR); PMID 12359715
- LCK (LCK proto-oncogene, Src family tyrosine kinase): Y394 (HPRD); Y394 (neXtProt); Y394 (SIGNOR); Y394 (UniProt); PMID 15144186, 18578522, 8258691, 8405050, 8945479, 1639064, 16461343, 2250907, 8139546
- LCP2 (lymphocyte cytosolic protein 2): Y423 (HPRD); Y426 (HPRD); PMID 8702662
- LIME1 (Lck interacting transmembrane adaptor 1): Y254 (UniProt); PMID 14610046
- MAPK14 (mitogen-activated protein kinase 14): Y323 (neXtProt); PMID 15735648
- MAPK3 (mitogen-activated protein kinase 3): Y204 (SIGNOR); PMID 17998336
- MED28 (mediator complex subunit 28): Y64 (HPRD); Y64 (neXtProt); Y64 (SIGNOR); PMID 16899217
- MUC1 (mucin 1, cell surface associated): Y1229 (neXtProt); Y1229 (SIGNOR); PMID 14766232
- NFKBIA (NFKB inhibitor alpha): Y42 (HPRD); PMID 12429743, 8797825, 9792645
- PIK3R1 (phosphoinositide-3-kinase regulatory subunit 1): Y688 (HPRD); Y418 (HPRD); Y388 (HPRD); PMID 9461588
- PLCG2 (phospholipase C gamma 2): Y753 (HPRD); Y759 (HPRD); Y753 (SIGNOR); Y759 (SIGNOR); PMID 12181444, 15144186, 7682059, 16497976, 19901323
- PRKCD (protein kinase C delta): Y313 (HPRD); Y334 (HPRD); Y514 (HPRD); Y313 (neXtProt); PMID 11381116, 16497976, 17016520, 17389395, 18691976
- PRKCQ (protein kinase C theta): Y90 (HPRD); Y90 (neXtProt); Y90 (SIGNOR); Y90 (UniProt); PMID 10652356
- PTEN (phosphatase and tensin homolog): Y315 (SIGNOR); PMID 11948419
- PTK2B (protein tyrosine kinase 2 beta): Y580 (UniProt); PMID 20028775
- PTPN6 (protein tyrosine phosphatase non-receptor type 6): Y536 (HPRD); Y564 (HPRD); Y538 (HPRD); Y566 (HPRD); Y564 (SIGNOR); PMID 16497976, 7512963, 8114715
- RASA1 (RAS p21 protein activator 1): Y460 (HPRD); Y283 (HPRD); PMID 1850098
- SH2B3 (SH2B adaptor protein 3): Y273 (HPRD); Y273 (SIGNOR); PMID 9169414
- SH2D2A (SH2 domain containing 2A): Y280 (neXtProt); Y290 (neXtProt); Y305 (neXtProt); Y280 (SIGNOR); Y290 (SIGNOR); Y305 (SIGNOR); PMID 18541536
- SHC1 (SHC adaptor protein 1): Y427 (HPRD); Y318 (HPRD); Y427 (SIGNOR); PMID 10482988, 10764799, 10816433, 10896916, 10921922, 11075717, 12237775, 16497976, 17016520, 17389395, 18452278, 18578522 and 10 more
- SIGLEC10 (sialic acid binding Ig like lectin 10): Y597 (SIGNOR); Y667 (SIGNOR); Y691 (SIGNOR); PMID 11733002
- STAT1 (signal transducer and activator of transcription 1): Y701 (HPRD); PMID 10918587, 11294897, 11839738, 12637327, 12817007, 15322115, 7543024, 7657660, 7690989
- STK11 (serine/threonine kinase 11): Y261 (neXtProt); Y362 (neXtProt); Y36 (neXtProt); PMID 21487392
- VAV1 (vav guanine nucleotide exchange factor 1): Y142 (HPRD); Y160 (HPRD); Y174 (HPRD); PMID 10669745
- ZAP70 (zeta chain of T cell receptor associated protein kinase 70): Y178 (HPRD); Y319 (HPRD); Y474 (HPRD); Y492 (HPRD); Y493 (HPRD); Y69 (HPRD); Y12 (HPRD); Y167 (HPRD); Y185 (HPRD); Y186 (HPRD); Y319 (neXtProt); Y492 (neXtProt); Y493 (neXtProt); Y178 (SIGNOR); Y474 (SIGNOR); Y492 (SIGNOR); Y493 (SIGNOR); Y69 (SIGNOR); Y315 (UniProt); PMID 7961936, 10318843, 9685404, 15144186, 10202147, 8756661, 7642520, 10037717
